Compound: Prostaglandin I2
KEGG compound C01312
Also called: (5Z,13E)-(15S)-6,9alpha-Epoxy-11alpha,15-dihydroxyprosta-5,13-dienoate; Prostacyclin; PGI2; Epoprostenol

## Properties
- Formula: C20H32O5
- Exact mass: 352.2250
- Mol weight: 352.46

## Reactions
- Prostaglandin H2 <=> Prostaglandin I2 (R02267, EC 5.3.99.4)
- Prostaglandin I2 + NADP+ <=> (5Z,13E)-6,9alpha-Epoxy-11alpha-hydroxy-15-oxoprosta-5,13-dienoate + NADPH + H+ (R03520, EC 1.1.1.231)
- Prostaglandin I2 + H2O <=> 6-Keto-prostaglandin F1alpha (R03521)

## Pathways
- Arachidonic acid metabolism (map00590)
- Metabolic pathways (map01100)
- cAMP signaling pathway (map04024)
- Neuroactive ligand-receptor interaction (map04080)
- Vascular smooth muscle contraction (map04270)
- VEGF signaling pathway (map04370)
- Platelet activation (map04611)

## Classification
- Compounds with biological roles > Lipids > Eicosanoids > Prostaglandins
- Lipids > FA  Fatty acyls > FA03 Eicosanoids > FA0301 Prostaglandins

## Comment
- Same as: D00106

## Cross-references
- CAS: 35121-78-9
- PubChem: 4527
- ChEBI: 15552
- LIPIDMAPS: LMFA03010087
- J-GLOBAL: J17.550A
